# RECK
Organism: Homo sapiens
Protein name: Reversion-inducing cysteine-rich protein with Kazal motifs

Ligands in cell-cell communication lists:
MMP9 (Matrix metalloproteinase-9): listed by CellTalkDB, ConnectomeDB2025, LIANA consensus, NicheNet v2; PMID 29874120
WNT7A (Protein Wnt-7a): listed by CellTalkDB, ConnectomeDB2025, LIANA consensus; PMID 30304675
TIGIT (T-cell immunoreceptor with Ig and ITIM domains): listed by NicheNet v2
WNT7B (Protein Wnt-7b): listed by ConnectomeDB2025; PMID 30304675